Pathway: Porphyrin-containing compound metabolism
Organism: Pseudomonas aeruginosa (strain ATCC 15692 / DSM 22644 / CIP 104116 / JCM 14847 / LMG 12228 / 1C / PRS 101 / PAO1)

Class: Porphyrin-containing compound metabolism

Member: Siroheme decarboxylase NirD subunit, gene nirD (PA0515), UniProt P95412, EC 4.1.1.111
  siroheme + 2 H(+) = 12,18-didecarboxysiroheme + 2 CO2 [RHEA:19093]
  Evidence for the pathway: curator inference (PMID:8982003)
Member: Siroheme decarboxylase NirG subunit, gene nirG (PA0513), UniProt P95414, EC 4.1.1.111
  siroheme + 2 H(+) = 12,18-didecarboxysiroheme + 2 CO2 [RHEA:19093]
  Function: Involved in heme d1 biosynthesis (PubMed:8982003). Catalyzes the decarboxylation of siroheme into didecarboxysiroheme (By similarity).
  Evidence for the pathway: curator inference (PMID:8982003)
Member: Siroheme decarboxylase NirH subunit, gene nirH (PA0512), UniProt P95415, EC 4.1.1.111
  siroheme + 2 H(+) = 12,18-didecarboxysiroheme + 2 CO2 [RHEA:19093]
  Function: Involved in heme d1 biosynthesis (PubMed:8982003). Catalyzes the decarboxylation of siroheme into didecarboxysiroheme (By similarity).
  Evidence for the pathway: curator inference (PMID:8982003)
Member: Siroheme decarboxylase NirL subunit, gene nirL (PA0514), UniProt P95413, EC 4.1.1.111
  siroheme + 2 H(+) = 12,18-didecarboxysiroheme + 2 CO2 [RHEA:19093]
  Evidence for the pathway: curator inference (PMID:8982003)
Member: Dihydro-heme d1 dehydrogenase, gene nirN (PA0509), UniProt Q9I609, EC 1.3.-.-
  dihydro-heme d1 + A => heme d1 + AH2 [RHEA:56524] PMID:25204657
  Cofactors: heme c
  Location: Periplasm
  Function: Involved in heme d1 biosynthesis (PubMed:25204657, PubMed:8982003). Catalyzes the introduction of a double bond into the propionate side chain of pyrrole ring D of dihydro-heme d1, therefore converting dihydro-heme d1 to heme d1 (PubMed:25204657).
  Evidence for the pathway: experimental (PMID:25204657, PMID:8982003)
